The Huntington-interacting Protein 14 (HIP14) Family (TC 8.A.114)

Transporter Classification Database family. Class 8: Accessory Factors Involved in Transport; subclass 8.A: Auxiliary transport proteins.

The Huntington-interacting protein 14 (HIP14) Family

The Huntington-interacting protein 14 (HIP14) is reported to be a palmitoyltransferase required for exocytosis and targeting of the palmitoylated cysteine string protein (CSP) and the SNAP25 protein which are mislocalized in a HIP14 mutant (Ohyama et al., 2007). HIP14 also palmitoylates CSP. HIP14 may be necessary for presynaptic function including neurotransmitter release by regulating the trafficking of CSP to synapses (Ducker et al., 2004; Ohyama et al., 2007; Stowers and Isacoff, 2007; Yanai et al., 2006).

HIP14 is reported to be a divalent cation transporter capable of transporting Mg2+ found only in eukaryotes (Quamme, 2009). It has up to eight N-terminal Ankyrin repeats (residues 25-270) followed by the transmembrane domain (residues 300-560; The zfDHHC domain superfamily).

The reaction proposed for HIP14 in the second paragraph (above) is:

M2+(in) ⇌ M2+(out)